Acute Beta-adrenoceptor mediated glucose clearance in brown adipose tissue; a distinct pathway independent of functional insulin signaling
Acute β-adrenoceptor mediated glucose clearance in brown adipose tissue; a distinct pathway independent of functional insulin signaling. Jessica M. Olsen, et al. Mol Metab. 2019 Dec;30:240-249. PMC6838983, GA1
